Frzb (MGI:MGI:892032)
GO-CAM causal activity model. Organism: Mus musculus.

Annotated activities:
- Frzb has Wnt-protein binding; input Wnt3a [physical interaction: PMID 17462603]
- Frzb acts causally upstream of or within positive regulation of fat cell differentiation [sequence orthology: PMID 12055200]
- Frzb acts causally upstream of or within negative regulation of cell development [direct assay: PMID 19562671]
- Frzb acts causally upstream of or within inner ear morphogenesis [direct assay: PMID 18991062]
- Frzb acts causally upstream of or within negative regulation of Wnt signaling pathway [genetic interaction: PMID 17433286]
- Frzb acts causally upstream of or within negative regulation of hepatocyte differentiation [direct assay: PMID 19562671]
- Frzb acts causally upstream of or within negative regulation of cartilage development [genetic interaction: PMID 18991062]
- Frzb acts causally upstream of or within negative regulation of canonical Wnt signaling pathway [genetic interaction: PMID 19961844]
- Frzb acts causally upstream of or within convergent extension involved in organogenesis [genetic interaction: PMID 17433286]
- Frzb acts causally upstream of or within cochlea morphogenesis [genetic interaction: PMID 17433286]
- Frzb acts causally upstream of or within positive regulation of apoptotic process [sequence orthology: GO_REF:0000008]
- Frzb has protein binding [physical interaction: PMID 9096311]